Ptges (MGI:MGI:1927593)
GO-CAM causal activity model. Organism: Mus musculus.

Annotated activities:
- Ptges acts causally upstream of or within positive regulation of prostaglandin secretion (occurs in colon; input prostaglandin E2) [PMID 26828067]
- Ptges acts causally upstream of or within negative regulation of cell population proliferation [PMID 18485889]
- Ptges acts causally upstream of or within prostaglandin metabolic process [PMID 10869354]
- Ptges has prostaglandin-D synthase activity [PMID 12021206]
Other statements:
- Ptges (located in cytoplasm (part of ductus deferens; part of epidermal cell)) [PMID 12021206]
- Ptges (located in not nucleus (part of epidermal cell (part of ductus deferens))) [PMID 12021206]
- Ptges (located in nuclear envelope lumen) [PMID 10869354]